Pathway figure: Expression patterns of the TLR signaling pathway in CLL
Paper: Toll-like receptor signaling pathway in chronic lymphocytic leukemia: distinct gene expression profiles of potential pathogenic significance in specific subsets of patients. Eleni Arvaniti, et al. Haematologica. 2011 Nov;96(11):1644-1652. PMC3208682, Figure 1
Automatic matches of the figure's words to Homo sapiens gene names (unchecked): CD14, SIGIRR, TIRAP, RIPK2, TICAM2, BTK, TICAM1, MYD88, TOLLIP, IRAK4, TRAF6, IRAK2, IRAK1, ECSIT, TAB2, TAB1, MAP3K7, MAP2K7, MAP3K1, CHUK, IKBKB, MAP2K4, MAP4K4, MAP2K3, NFKBIA, NFKB1, RELA, TBK1, IFNA1, CD80, IRF3, JUN, FOS, TNF, IFNG, IL10, IL12A

Caption: Expression patterns of the TLR signaling pathway in CLL. For reasons of clarity only the major molecules involved in TLR signaling are shown in the figure. Detailed results about the mRNA expression levels of all the molecules evaluated in this study are given in Online Supplementary Table S6. Gene names are those approved by the HUGO Gene Nomenclature Committee.
